MNXR171966: reaction in the MetaNetX namespace

Reaction: a 1-acyl-2-(8Z,11Z,14Z-eicosatrienoyl)-sn-glycero-3-phospho-(1D-myo-inositol) + O2 = a 1-acyl-2-(15-hydroperoxy-8Z,11Z,13E-eicosatrienoyl)-sn-glycero-3-phospho-(1D-myo-inositol)
Not balanced or not checked.

The same reaction in each source database:
- Rhea 63280: a 1-acyl-2-(8Z,11Z,14Z-eicosatrienoyl)-sn-glycero-3-phospho-(1D-myo-inositol) + O2 = a 1-acyl-2-(15-hydroperoxy-8Z,11Z,13E-eicosatrienoyl)-sn-glycero-3-phospho-(1D-myo-inositol)
